Key signaling pathways in scarless wound healing
Scar Inhibition in Wound Healing: Mechanisms, Design, and Recent Advances. Yong Kang, et al. Exploration (Beijing). 2026 Feb;6(1). PMC12970273, F5

Key signaling pathways in scarless wound healing. (a) YAP signaling pathway. (b) TGF‐β/Smad signaling pathway

Text mining of the figure suggests these Homo sapiens genes: NF2, LPA, TGFBR2, TGFBR1, SMAD2, SMAD3, EN1, STAT1, SMURF2
Text mining of the figure suggests these Mus musculus genes: Nf2, Tgfbr2, Tgfbr1, Smad2, Smad3, Smad4, Stat1, Smad7, Smad6, Smurf2
